# 12alpha-Fluoro-11beta,17beta-dihydroxyandrosta-1,4-dien-3-one
KEGG compound C15165

## Properties
  Formula: C19H25FO3
  Exact mass: 320.1788
  Mol weight: 320.40

## Cross-references
  PubChem: 17396162
  NIKKAJI: J2.793.223A
